sodium bichromate
Rattus norvegicus, Comparative Toxicogenomics Database, MeSH C016104

Sodium bichromate results in increased expression of mRNA:
- A2m, Abitram, Ablim3, Acot9, Adh4, Aen, Afg2a, Aimp1, Aimp2, Ajuba, Akr7a3, Aldh1a1, Aldh1a7, Aldoa, Alkbh1, Anxa2, Anxa7, Aqp7, Arl6ip1, Arpp19, Asns, Atp6v1d, B4galt1, B4galt5, Bax, Bcl2a1, Bcl3, Bhlha15, Bop1, Brix1, Btg2, Btg3, Bud23, C1h15orf40, C1qbp, Capg, Ca8, Cbll1, Ccdc68, Ccdc86, Ccdc93, Cct2, Cct3, Cct5, Cct6a, Cct8, Cd276, Cd2bp2, Cdca7, Cdkn1a, Cdr2, Cdt1, Cdv3, Cebpd, Cebpz, Cfl1, Cgref1, Chordc1, Cinp, Col1a1, Col1a2, Coro1a, Cpt1a, Cstf3, Ctps1, Cxadr, Cyb561, Cyp17a1, Dap, Ddit4, Ddx18, Ddx21, Ddx27, Ddx39a, Dimt1, Dmbt1, Dnttip2, Dram1, Dusp16, Dynlt1, Ebna1bp2, Eif1a, Eif3d, Eif4a1, Eif6, Emg1, Enc1, Epcam, Esf1, Exosc1, Ezr, Fabp2, Fabp4, Fam3c, Fas, Fastkd2, Fbl, Fga, Fgf21, Foxa3, Ftsj3, Fubp1, Gar1, Gart, Gas5, Gbp2, Gda, Gins1, Glrx3, Gmfb, Gnai1, Gnat1, Gnb1, Gnl2, Gnl3, Gpatch4, Gpnmb, Grem2, Gsta3, Gtf2f1, Haus6, Heatr1, Hgf, Hnrnpa1, Hsd3b2, Hsp90aa1, Hsp90ab1, Hspb1, Hspb8, Hsph1, Icam1, Id1, Ifrd1, Ift74, Igfbp1, Il13ra1, Impdh2, Isg15, Isg20, Jam2, Jmjd6, Kif3a, Klf6, Krr1, Krt18, Krt8, Lbp, Lcn2, Lgals3, Lgals3bp (PMID 25993096)
- Lmna, Lpl, Lsm8, Lurap1l, Lysmd2, Mad2l1, Mak16, Mapre1, Mat2a, Mcm2, Mcm4, Mcm5, Mcm6, Mcm7, Mcts2, Mdm2, Mfsd2a, Mgmt, Mphosph10, Mphosph6, Mrpl47, Mrps18b, Mrto4, Mt1a, Mt2, Mybbp1a, Naa16, Naa30, Naa50, Nampt, Nucleolin, Ndc1, Ndufaf4, Nek6, Nhp2, Nifk, Nip7, Nkrf, Nmd3, Noc2l, Nol8, Nolc1, Nop16, Nop56, Nop9, Nopchap1, Nr0b2, Nsun2, Nsun5, Nucks1, Nudcd1, Nudt11, Nup205, Nup43, Nup85, Onecut1, Otud4, Pa2g4, Pabpc4, Pak1ip1, Pbdc1, Pbsn, Pdgfa, Pdp1, Pelo, Pfn1, Pgam5, Pkp2, Pla1a, Pla2g12a, Plek2, Plin2, Plp2, Plpp2, Plrg1, Plscr1, Pmm1, Pno1, Pole3, Polr1b, Polr1e, Polr1f, Polr1g, Polr3d, Polr3g, Pop7, Ppan, Ppp1r14b, Ppp2r1b, Pprc1, Prkaa1, Prmt1, Prmt5, Prmt7, Procr, Prrc1, Psat1, Psmb10, Pspc1, Ptrh2, Pus3, Pxmp4, Qtrt1, Rac1, Rad18, Rad51, Ran, Raph1, Rars1, Rbm3, Rbp7, Retreg1, Rfc3, Rgs5, Riok2, Riox1, Ripk3, Rnf138, Rnps1, Rpf2, Rpusd2, Rrp12, Rrp15, Rrp8, Rrs1, RT1-CE5, Rtn4, S100a10, S100a8, S100a9, Scarb2, Sdad1, Serpina7, Setd4, Sfpq, Sgcb, Shisa3, Shq1, Slain2, Slc20a1, Slc25a30, Slc3a2, Slc66a3, Slc7a1, Smc5, Smn1, Smpdl3b, Snhg4, Snrpa, Snrpf (PMID 25993096)
- Socs2, Spp1, Srfbp1, Sri, Srm, Srxn1, Stat3, Taf1d, Taf9, Tasor2, Tbrg1, Tbrg4, Tes, Tgif1, Thnsl1, Thop1, Timp1, Tma16, Tmbim1, Tmem106a, Tmem184c, Cdc50b, Tnfrsf12a, Tomm40, Tpm1, Tpm3, Trib3, Trip11, Trip13, Trmt6, Trmt61a, Tspo, Tsr1, Tubb6, Tusc3, Tyms, Umps, Unc5cl, Urb1, Uspl1, Utp20, Utp3, Utp4, Vxn, Wdr12, Wdr3, Wdr36, Wdr43, Wdr74, Wdr77, Wfdc21, Whr1, Xpo1, Yae1, Zdhhc13, Zfand2a, Zfp367, Zfp46, Zfp593, Znf750, Zwint (PMID 25993096)
- Aatf, Acot1, Acp5, Adam8, Akr1a1, Akt1, Amy1, Amy2a3, Ankrd26, Anxa10, Anxa5, Apoe, Aqp3, Ascl2, Atf3, Atf4, Bicd1, C1qa, C3, Ca2, Cbx3, Ccl20, Ccl24, Ccnb1, Cd1d1, Cd36, Cd44, Cdc20, Cdc26, Cdc37, Cdk1, Cdk2, Cdk2ap2, Cdk4, Cela2a, Cela3b, Cidec, Cldn2, Cnbp, Coq10b, Cpa1, Cpa2, Cpb1, Cpq, Csrp2, Cxcl12, Defa24, Defa6, Des, Dhps, Dnai7, Dusp1, Dusp6, Dut, Ect2, Eef1b2, Eef1d, Eef1e1, Egr1, Eif2b3, Eif2s1, Eif2s2, Enpep, Erp27, Erp29, Etv5, Exo1, Fabp5, Faim2, Fbxl22, Fcer1g, Fen1, Fkbp5, Fos, Foxq1, Fst, Gadd45g, Gclc, Gkn1, Gkn2, Gp2, Gpx2, Hmgn1, Igf1, Igfbp4, Igkv2-112l2, Il18, Il1b, Il1rl1, Il33, Itpr1, Kitlg, Klf10, Krt12, Ldhc, Lrat, Ltbr, Mafb, Mcam, Mcpt1, Mmp10, Mrpl12, Mrpl13, Ms4a6b, Msh2, Mtmr2, Ndufs1, Nfe2l2, Nfkbia, Noct, Nop58, Npm1, Nrg1, Nsa2, Ogg1, Olfm4, Or10p22, Oxct2a, Phlda1, Pla2g2a, Pou2af1, Ppp1r14d, Prdx1, Prph, Prss2, Prss22, Rab30, Rab6b, Rabgef1, Ratnp-3b, Reg1a, Reg3b, Reg3g, Reg4, Rnf128, Rpl13, Rpl15, Rpl18, Rpl18a, Rps10, Rps19, Rps25, Rps27, Rps3, Rps5, Samhd1, Sars1, Scd, Sh3kbp1, Slc11a2 (PMID 22561333)
- SLC25A25B, Slc25a51, Slc30a2, Smoc2, Smpdl3a, Stip1, Sult1c2, Tacc1, Tagln, Tfam, Tff1, Tff2, Tfrc, Tmigd1, Tns2, Top2a, Tp53, Tpm2, Tspan8, Ube2k, Ugt2b7, Usp14, Vcp, Vmp1, Wfdc1, Zfat (PMID 22561333)
- Abcb4, Abcc1, Acadl, Aldh3a1, Apex1, Bad, Bcl2l1, Bin1, Blmh, Bok, Canx, Cat, Ccnd1, Ccnd2, Ccnd3, Ccne1, Ccng1, Cct7, Cdc25b, Cdc42, Cdkn2b, Ces1d, Clk3, Comt, Cpox, Cryba1, Cryba4, Crybb1, Crybb2, Cyb5r3, Cyp11a1, Cyp1a1, Cyp7a1, Dao, Dnase1, Ephx2, Etf1, Fdx1, Fmo1, Fmo4, Gapdh, Gpx1, Gpx3, Gsr, Gsta2, Gstm2, Gstp1, Gstt1, Hmbs, Hsp90b1, Hspa2, Hspa9, Hspd1, Id2, Maob, Map2k2, Mapk3, Mapk9, Mgst1, Nat2, Nqo1, Pdia4, Pdia6, Pola1, Polb, Pold1, Pon1, Por, Ppara, Prdx2, Ptges3, Ptgs1, Ptma, Rpa2, Rrad, Slc10a1, Slc22a1, Slc22a2, Slc22a6, Sod1, Sod2, Sod3, Tcp1, Tep1, Tst, Tuba1a (PMID 12325037)
- Hmox1, Lig1, Pcna, Pold2, Pole, Pole2, Sqstm1 (PMID 22110744)
- Lgals1, Myc (PMID 21437922)

Sodium bichromate results in decreased expression of mRNA:
- A2ml1, Aadac, Abat, Abca8a, Abcb11, Abcc6, Abcc8, Abcg5, Acad10, Acadsb, Acly, Acsm2, Acss2, Adam11, Adhfe1, Adora2b, Adra1b, Agmo, Agxt2, Akap5, Akr1c1, Akr1c3, Akr1c3l1, Aldh1b1, Aldh1l1, Aldh1l2, Aldh6a1, Antxr2, Apon, Arhgap24, Ass1, Atosa, Atp11c, Atp2b2, Atrn, Bbox1, Bcl6, Bcl6b, Bhmt, Bmf, Bphl, C2cd2, Cacna1d, Cadps2, Ca1, Ca3, Ca5a, Ccl27, Ccng2, Ces1d, Cimap1b, Cish, Cited2, Clca2, Col27a1, Col4a5, Coq10a, Cpq, Crem, Cxcl12, Cxcl13, Cyp2a1, Cyp2a2, Cyp2d3, Cyp2d4, Cyp2j3, Cyp2t1, Cyp2u1, Cyp3a9, Cyp4a8, Cyp4f4, Cyp4v3, Cyp8b1, Dao, Dcxr, Ddc, Dhrs7, Dhtkd1, Dmgdh, Dpyd, Dusp1, Egf, Ehhadh, Elapor1, Elovl5, Enpep, Enpp3, Eri2, Ethe1, Extl1, Faah, Fads1, Fads2, Fasn, Fggy, Fhit, Fmo1, G0s2, G6pc1, Gadd45g, Gcat, Gckr, Gen1, Ghr, Gk, Gls2, Gna14, Gphn, Gpt, Gstm7, Gstp3, Gstz1, Gucy1b2, Gulo, Hes6, Hgd, Hist1h2bq, Hykk, Igfals, Ildr2, Immp2l, Inhba, Inmt, Insig2, Irx1, Itpr2, Ivd, Kcnn2, Khk, Kmo, Kynu, Large1, Lepr, Lhpp, Lipc, Lox, Lrp2, Lrtm2, Ltc4s, Macrod1, Mapk9, Mccc2, Mdh1, Me1, Meox2, MFSD4B1, Mgst3, Mlc1, Mtmr7, Mug1 (PMID 25993096)
- Nim1k, Nnt, Nox4, Npas2, Nrbp2, Nrep, Nupr1, Oat, Obp3, Olr59, Oplah, Osbpl11, Otc, Otub2, Papss2, Paqr9, Pc, Pcca, Pdcd6ip, Pgrmc2, Pik3c2g, Pink1, Pklr, Plcb1, Pm20d2, Pnpla3, Popdc2, Ppp1r3b, Ppp2r3a, Prodh1, Prtg, Ptprd, Ptprs, Pygl, Pyroxd2, Rb1, Rcan2, Rgs3, Rmdn2, Rnase4, Rnf125, S1pr1, Samd11, Scd, Serpinb9b, Sez6, Slc13a4, Slc17a4, Slc22a8, Slc25a23, Slc2a5, Slc37a4, Slc46a1, Slc6a6, Slco1b2, Slco2b1, Smarca2, Smim1, Smoc1, Smpd3, Spink1, Stac3, Sts, Sugct, Sybu, Synj2bp, Sytl2, Tat, Tex2, Thrsp, Tmem163, Tmt1b, Trhde, Trim2, Ulk2, Slc22a30, Xpnpep2, Zfp37 (PMID 25993096)
- Ace, Acsl3, Amy1, Amy2a3, Aqp7, Areg, Asah2, Atf6, Atrx, B3galt5, Ccdc34, Ccl20, Ccl24, Cela3b, Cldn7, Cnn3, Cpa1, Cpa2, Ctrb1, Ctrc, Ctrl, Cubn, Cuzd1, Cybrd1, Cyp1a1, Cyp2b1, Cyp3a62, Dapl1, Defa24, Defa6, Dnase1, Dnm1l, Dolpp1, Dut, Ect2, Fos, Gch1, Gkn1, Gkn2, Gnmt, Hmgb2, Hsp90ab1, Kif3b, Klk10, Lamb3, Lct, Mep1a, Mki67, Muc5ac, Nhp2, Nt5e, Pck1, Pdia2, Pnlip, Prss1, Prss2, Prss3, Ptf1a, Ptms, Rab26, Ratnp-3b, Rgn, Ripk3, Rnase1, Rsad2, Serpini2, Sgk1, Slc11a2, Slc27a2, Slc28a2, Slc31a1, Slc39a14, Smoc2, Sostdc1, Srsf11, Tlr2, Tlx3, Tmed11, Tmed6, Tmprss15, Trpv6, Try10, Ubd (PMID 22561333)
- Arhgdia, Pebp1, Tp53 (PMID 21437922)
- Hao1 (PMID 22110744)

Sodium bichromate affects the expression of mRNA:
- A2m, A2ml1, Abca8, Abcc2, Abcc6, Abcg5, Acsl1, Acsm1, Acsm2, Adk, Afg2b, Agmo, Akr1b7, Akr1b15, Akr1d1, Aldh1b1, Aldob, Ampd3, Anxa6, Anxa8, Apob, App, Arhgap11a, Arsa, As3mt, Asf1b, Atad5, Atf3, Atp6v0a1, Azgp1, Baat, Bbs9, Bcas3, Bcs1l, C2h4orf46, C8b, C8g, C9, Cacna1d, Calml4, Casp8ap2, Ccne1, Ccne2, Ccp110, Cdca7, Cdh2, Cdhr5, Cdk14, Cdr2, Cdt1, Cenpm, Cenpu, Cfh, Chaf1a, Chaf1b, Cideb, Ckap2, Clic1, Clspn, Cnp, Cntf, Col18a1, Cps1, Cpsf7, Cutc, Cyp2b3, Cyp2c23, Cyp2d2, Cyp4f17, Dck, Dcxr, Ddc, Ddias, Ddx20, Dennd1a, Deptor, Dis3l2, Dlx1, Dock1, Donson, Dpyd, Dst, Dusp12, Dyrk3, E2f8, Elmo3, Emp1, Endod1, Ercc6l, Etl4, Exo1, Exoc4, Ezh2, F10, F5, Fabp1, Fah, Fam111a, Fancb, Fbxo5, Fen1, Fga, Fgfbp3, Fhit, Fosl2, Foxq1, Fubp1, Fzd8, G6pc1, Galk1, Gbe1, Gca, Ghr, Gins3, Gli4, Glyctk, Gmnn, Gpm6a, Gstt3, Gstz1, Qtman, Gtse1, Gulo, Hal, Hdc, Hgfac, Hirip3, Hmgcs2, Hnrnpa1, Hpdl, Hsd17b13, Hyi, Ifi27l2a, Igfbpl1, Igsf11, Inip, Iqub, Itih1, Itih4, Itpr1, Kctd15, Kif12, Kif16b, Kif18b, Kif22, Klf5, Klhl21, Kng2, Lama2, Lgals2 (PMID 22110744)
- Lhx2, Lin54, Lin7c, Lmnb2, Loxl2, Lrba, Lrrfip1, Lyar, Maff, Man1a1, Map2k6, Mcm10, Mcm2, Mcm3, Mcm4, Mcm5, Mcm6, Mcm7, Mcm8, Mex3b, MFSD4B1, Mis18a, Mms22l, Mpnd, Msantd3, Msi2, Mst1, Mt1a, Mt2, Mug1, Mybl2, Mylk, Myo1g, Myof, Naa50, Nedd9, Ngef, Nit2, Nqo1, Nrbp2, Nubpl, Nufip1, Nup58, Nup85, Nupr1, Opn3, Orc1, Orc6, Oser1, Osgin1, Pah, Patj, Pcca, Pclaf, Phf20l1, Phlda1, Phlda3, Pik3c2g, Pla2r1, Plcb1, Plg, Plk4, Plpp3, Pnpla3, Pola2, Pon3, Psrc1, Ptges2, Ptprg, Ptprk, Ptprs, Pzp2, Qrich2, Rabgap1l, Rad51, Rad51ap1, Rapgef4, Rfwd3, RGD1559600, Rgn, Rida, Rrm1, Rrm2, Samd4a, Selenop, Senp7, Septin4, Serpina1, Serpina3n, Serpind1, Shank2, Skp2, Slc22a18, Slc22a23, Slc25a21, Slc25a23, Slc2a2, Slc48a1, Slc7a11, Slc7a7, Slfn9, Smoc1, Snd1, Srebf1, Stard13, Stra6l, Sult1a1, Suv39h2, Syne1, Taf1d, Taldo1, Tat, Thap12, Tifa, Tle2, Tm7sf2, Slc9d1, Tmem150a, Traip, Trappc6a, Tp53inp2, Ttr, Tubb2a, Tyms, Uap1l1, Ube2t, Uchl5, Ugt2b7, Uhrf1, Uox, Usp1, Slc22a28, Utrn, Vil1, Vps13b, Vwa8, Wee1, Wnk4, Zfand2a, Zfp367 (PMID 22110744)
- Bad, Bax, Bcl2, Bcl2l1, Bok, Casp1, Casp3, Casp6, Dnase1, Mapk10, Mapk8, Mapk9, Mdm2, Parp1, Top1, Top2a, Top2b, Tp53 (PMID 11960910)
- Cxcl1, Sult1c2 (PMID 25993096)

Sodium bichromate results in decreased expression of protein:
- Arhgdia, Tp53 (PMID 21437922)
- Il4 (PMID 22011396)
- Pebp1 (PMID 20600800)

Sodium bichromate results in increased expression of protein:
- Il1a, Il6 (PMID 22011396)
- Lgals1, Myc (PMID 21437922)

Sodium bichromate results in increased activity of protein:
- Ybx1 (PMID 10411148)

Effects on cell and tissue processes:
- sodium bichromate results in increased cellular lipid catabolic process, in Liver (PMID 25270677)
- sodium bichromate results in increased cellular response to DNA damage stimulus, in Liver, Hepatocytes (PMID 25270677)
- sodium bichromate results in increased cellular response to DNA damage stimulus, in Liver (PMID 25993096)
- Plant Extracts inhibits the reaction [sodium bichromate results in increased detection of oxidative stress], in Liver (PMID 25270677)
- sodium bichromate results in increased detection of oxidative stress, in Liver (PMID 25270677)
- sodium bichromate results in increased lipid catabolic process, in Liver (PMID 25993096)
- sodium bichromate results in increased reactive oxygen species biosynthetic process, in Liver (PMID 25993096)
- sodium bichromate results in increased transition metal ion transport, in Stomach (PMID 21437922)
- sodium bichromate results in increased transition metal ion transport, in Colon (PMID 21437922)
- [sodium bichromate results in increased transition metal ion transport] which results in increased abundance of chromium hexavalent ion, in Stomach (PMID 21437922)
- [sodium bichromate results in increased transition metal ion transport] which results in increased abundance of chromium hexavalent ion, in Colon (PMID 21437922)
